Deciphering the role of Nuclear FactorKB in cellular senescence
Deciphering the role of Nuclear Factor-κB in cellular senescence. Simon Vaughan, et al. Aging (Albany NY). 2011 Oct;3(10):913-919. PMC3229968, Figure 2

DNA damage recruits and activates PARP-1 and ATM, with PARP-1 producing poly(ADP-ribose) leading to assembly of IKKγ/NEMO and PIASy and ATM. PIASy and ATM SUMOylate and phosphorylate IKKγ/NEMO respectively which is then translocated to the cytoplasm to form the IKK complex. ATM independently translocates to the cytoplasm to induce TRAF6-Ubc13 polyubiquitination, which promotes cIAP dependent IKKγ/NEMO ubiquitination which then promotes TAB2-TAK1 dependent phosphorylation and activation of IKKβ.

Text mining of the figure suggests these Homo sapiens genes: ATM, TAB2, TRAF6
